Compound: Clofibrate
KEGG compound C06916

Properties
- Formula: C12H15ClO3
- Exact mass: 242.0710
- Mol weight: 242.70

Pathways
- Chemical carcinogenesis - receptor activation (map05207)

Comment
- Same as: D00279

Cross-references
- CAS: 637-07-0
- PubChem: 9133
- ChEBI: 3750
- J-GLOBAL: J3.314F
